Text mining of the figure suggests these Homo sapiens genes: MYB

Caption: Schematic diagram of regulation of inositol pathway in low phytic acid soybean mutants. Black arrows represent the flow of myo-inositol in multiple pathways in non-mutant plants. Red solid arrows with mips1 label represent mutation in the rate-limiting first step of inositol pathway, catalyzed by myo-inositol phosphate synthase. Red dashed double arrows represent mutation in MRP-type ABC transporters (mrp-l/mrp-n) that block the last step in the inositol pathway, which is the movement of phytic acid to storage vacuoles. The myo-inositol pathway is blocked in single mutant (mips1 or 1mlpa) at the first step, and in triple mutant (mips1/mrp-l/mrp-n) at both first and last steps. Blue triangles represent predicted positive regulation in non-mutants. Red triangles represent predicted gene regulations in both single and triple mutants. For example, a bZIP transcription factor (Glyma.02G131700) is homologous to the well-known ABF1, and is involved in ABA signaling. This transcription factor is predicted to positively regulate raffinose synthase in non-mutant genotypes. A DOF transcription factor (Glyma.17G101000) is predicted to regulate inositol phosphatase in mutants. This enzyme is involved in breakdown of inositol pathway intermediates to form myo-inositol. A MYB transcription factor (Glyma.13G309200) is predicted to regulate myo-inositol transporter in mutants.
Paper: Inference of Transcription Regulatory Network in Low Phytic Acid Soybean Seeds. Neelam Redekar, et al. Front Plant Sci. 2017;8:2029. PMC5714895, F5
Pathway figure: Schematic diagram of regulation of inositol pathway in low phytic acid soybean mutants
